MNXR197497: 3,4-didehydroisoxanthin desaturase

Reaction: 3,4-didehydroisozeaxanthin + Acceptor = a reduced two electron carrier + 3,4,3',4'-tetradehydroisozeaxanthin
Not balanced or not checked.
Compounds:
- 3,4-didehydroisozeaxanthin (MNXM1368196; metacycM:CPD-17651), C40H54O2, charge 0, SMILES CC1=C(/C=C/C(C)=C/C=C/C(C)=C/C=C/C=C(C)/C=C/C=C(C)/C=C/C2=C(C)C(O)CCC2(C)C)C(C)(C)CC=C1O
- Acceptor (MNXM8975; keggC:C00028)
- a reduced two electron carrier (MNXM36; metacycM:Donor-H2), H4*, charge 0, SMILES [H][*]([H])([H])[H]
- 3,4,3',4'-tetradehydroisozeaxanthin (MNXM722818; metacycM:CPD-7854), C40H52O2, charge 0, SMILES CC1=C(/C=C/C(C)=C/C=C/C(C)=C/C=C/C=C(C)/C=C/C=C(C)/C=C/C2=C(C)C(O)=CCC2(C)C)C(C)(C)CC=C1O
EC numbers: 1.3.99

The same reaction in each source database:
- MetaCyc RXN-16412 (3,4-didehydroisoxanthin desaturase): 3,4-didehydroisozeaxanthin + an oxidized electron carrier => 3,4,3',4'-tetradehydroisozeaxanthin + a reduced two electron carrier
